Category: Prostate cancer
Organism: Homo sapiens
Source: CPAD, cancer

Members (73):
ADAM17, ARRB1, ARRDC3, AURKA, BIRC7, BSG, CAPN2, CDK2AP1, CLIC1, CX3CL1, CXCL5, CXCR6, DDX20, DLC1, EAF2, EGFR, EPCAM, ERBB2, ERG, FOXA1, GABARAPL1, GDF15, GDF9, GSK3B, HGF, HMGN5, HSP90AA1, IGFBP3, IL4, IL6, IL7, IL7R, INPP4B, IVNS1ABP, KDM1A, LGR4, LMNA, LRPPRC, MET, MST1R, MTOR, NOTCH4, P2RY2, PDE5A, PHF21B, PLK1, PLXNA1, PRKCD, PRKCE, PRKG1
PSIP1, PTAFR, PTPRK, RELB, RGS17, RHEB, RNF7, SHARPIN, SIRT3, SNAI1, SOX2, SOX4, SOX9, SPINK1, ST6GAL1, STK11, TGFA, TGFB1, TNFAIP8L2, TTR, TXNDC5, WDFY2, ZBTB7A